4-phosphopantothenate (cpd02201) in ModelSEED biochemistry

formula C9H15NO8P, charge -3, mass 297.0; SMILES CC(C)(COP(=O)([O-])[O-])[C@@H](O)C(=O)NCCC(=O)[O-]; InChIKey XHFVGHPGDLDEQO-ZETCQYMHSA-K

Synonyms: (R)-4'-phosphopantothenate; (R)-4'-Phosphopantothenate; 3-[(2R)-2-hydroxy-3,3-dimethyl-4-(phosphonatooxy)butanamido]propanoate; 4'-P-Pantothenate; 4'-phosphopantothenate; D-4'-Phosphopantothenate; D-4'-phosphopantothenate; D-4-Phosphopantothenate

KEGG C03492; MetaCyc 4-P-PANTOTHENATE; ChEBI 10986; BiGG 4ppan

Formed in:
- ATP + PAN <=> ADP + H+ + 4-phosphopantothenate (rxn12510, EC 2.7.1.33)
- ATP + beta-Alanine + (R)-4-Phosphopantoate <=> PPi + AMP + H+ + 4-phosphopantothenate (rxn16218, EC 6.3.2.36)
- H2O + H+ + (R)-4'-Phosphopantothenoyl-L-cysteine => CO2 + Cysteamine + 4-phosphopantothenate (rxn44168)
- PPi + (R)-4'-phosphopantothenoyl-cytidylate => CTP + H+ + 4-phosphopantothenate (rxn59779)
Consumed in:
- CTP + L-Cysteine + 4-phosphopantothenate => PPi + CMP + H+ + (R)-4'-Phosphopantothenoyl-L-cysteine (rxn09177, EC 6.3.2.5)
- CTP + L-Cysteine + 4-phosphopantothenate => Phosphate + H+ + CDP + (R)-4'-Phosphopantothenoyl-L-cysteine (rxn10003)
- ATP + L-Cysteine + 4-phosphopantothenate => PPi + AMP + H+ + (R)-4'-Phosphopantothenoyl-L-cysteine (rxn12512, EC 6.3.2.5, 6.3.2.51)
- H2O + 4-phosphopantothenate => Phosphate + PAN (rxn56508)